Equation: 6-deoxocastasterone + 2 reduced [NADPH--hemoprotein reductase] + 2 O2 = castasterone + 2 oxidized [NADPH--hemoprotein reductase] + 3 H2O + 2 H(+)
Left side:
- 6-deoxocastasterone: CHEBI:20712; formula C28H50O4, charge 0; SMILES CC(C)[C@H](C)[C@@H](O)[C@H](O)[C@@H](C)[C@H]1CC[C@H]2[C@@H]3CC[C@H]4C[C@H](O)[C@H](O)C[C@]4(C)[C@H]3CC[C@]12C
- 2 x reduced [NADPH--hemoprotein reductase]: GENERIC:11964; reactive part FMNH2 (CHEBI:57618)
- 2 x O2 [dioxygen]: CHEBI:15379; formula O2, charge 0; SMILES O=O
Right side:
- castasterone: CHEBI:23051; formula C28H48O5, charge 0; SMILES CC(C)[C@H](C)[C@@H](O)[C@H](O)[C@@H](C)[C@H]1CC[C@H]2[C@@H]3CC(=O)[C@H]4C[C@H](O)[C@H](O)C[C@]4(C)[C@H]3CC[C@]12C
- 2 x oxidized [NADPH--hemoprotein reductase]: GENERIC:11965; reactive part FMN (CHEBI:58210)
- 2 x H(+) [hydron]: CHEBI:15378; formula H, charge 1; SMILES [H+]
- 3 x H2O [water]: CHEBI:15377; formula H2O, charge 0; SMILES O
Reaction SMILES (left to right): [H][C@@]12CC[C@]3([H])[C@]([H])(CC[C@@]4(C)[C@@]3([H])CC[C@]4([H])[C@H](C)[C@@H](O)[C@H](O)[C@@H](C)C(C)C)[C@@]1(C)C[C@@H](O)[C@@H](O)C2.CC1=C(C)C=C2C(=C1)NC1=C(NC(=O)NC1=O)N2C[C@H](O)[C@H](O)[C@H](O)COP(=O)([O-])[O-].CC1=C(C)C=C2C(=C1)NC1=C(NC(=O)NC1=O)N2C[C@H](O)[C@H](O)[C@H](O)COP(=O)([O-])[O-].O=O.O=O>>[H][C@@]12CC(=O)[C@@]3([H])C[C@H](O)[C@H](O)C[C@]3(C)[C@@]1([H])CC[C@@]1(C)[C@@]2([H])CC[C@]1([H])[C@H](C)[C@@H](O)[C@H](O)[C@@H](C)C(C)C.CC1=C(C)C=C2C(=C1)/N=C1/C(=O)[N-]C(=O)N=C1N2C[C@H](O)[C@H](O)[C@H](O)COP(=O)([O-])[O-].CC1=C(C)C=C2C(=C1)/N=C1/C(=O)[N-]C(=O)N=C1N2C[C@H](O)[C@H](O)[C@H](O)COP(=O)([O-])[O-].[H]O[H].[H]O[H].[H]O[H].[H+].[H+]
Status: approved, chemically balanced.

Enzymes curated in Swiss-Prot (5 proteins, 3 organisms):
- Arabidopsis thaliana (Mouse-ear cress): CYP85A2 (Q940V4; physiological direction left-to-right; experimental; PMID:11402205, PMID:15710611, PMID:16024588); CYP85A1 (Q9FMA5; physiological direction left-to-right; experimental; PMID:11402205, PMID:16024588)
- Brachypodium distachyon (Purple false brome) (Trachynia distachya): CYP85A1 (I1GQE7; physiological direction left-to-right; experimental; PMID:32146811)
- Solanum lycopersicum (Tomato) (Lycopersicon esculentum): CYP85A1 (Q43147; physiological direction left-to-right; experimental; PMID:15710611); CYP85A3 (Q50LE0; physiological direction left-to-right; experimental; PMID:15710611)

Literature: PMID:11402205, PMID:15710611, PMID:16024588, PMID:9990098

Enzyme classification: EC 1.14.14.179, brassinosteroid 6-oxygenase
Cross-references: MetaCyc RXN-22828; KEGG R10669
Comment: Multi-step reaction: RHEA:69875 and RHEA:69879
Rhea entry RHEA:70031.
